Narmafotinib
KEGG drug group DG03380

[Class]
- Antineoplastic
- DG01918  Tyrosine kinase inhibitor

[Members]
- D13306  Narmafotinib (USAN/INN)
- D13307  Narmafotinib tartrate (USAN)
